Regulon: YfmP regulon
Species: Bacillus pumilus SAFR-032
Database: RegPrecise 3
Biological process: Metal efflux
Regulator family: MerR
Regulator locus tag: BPUM_0692
Regulog: YfmP - Bacillales
Regulator type: Transcription factor
Regulation mode: repressor
Size: 2 genes in 1 operons
Method: comparative genomics reconstruction; positions are relative to the first gene's start codon

Regulated operons:
Operon yfmP-yfmO
  Site: ACATTTACGTTTACGTTAAGGT at -71 (score 6.6)
  yfmP (BPUM_0692): transcriptional regulator of metal efflux transporter expression, MerR family
  yfmO (BPUM_0693): Metal efflux transporter, MFS_1 family
